a [pre-mRNA] containing guanosine-adenosine pair (cpd48887) in ModelSEED biochemistry

formula C20H22N10O17P3R2, charge -3; SMILES *OP(=O)([O-])OC[C@H]1O[C@@H](n2cnc3c(=O)[nH]c(N)nc32)[C@H](O)[C@@H]1OP(=O)([O-])OC[C@H]1O[C@@H](n2cnc3c(N)ncnc32)[C@H](O)[C@@H]1OP(=O)([O-])O*

MetaCyc Pre-mRNA-Containing-GA

Consumed in:
- a [pre-mRNA] containing guanosine-adenosine pair <=> a 5'-hydroxy-guanosine-3'-[pre-mRNA] + a [pre-mRNA]-3'-adenosine-2',3'-cyclophosphate (rxn57336)
- H2O + a [pre-mRNA] containing guanosine-adenosine pair <=> H+ + a 5'-hydroxy-guanosine-3'-[pre-mRNA] + a [pre-mRNA]-3'-adenosine-3'-phosphate (rxn58299)